iLF82_1304: Inorganic Ion Transport and Metabolism
Organism: Escherichia coli LF82
115 reactions and 70 genes.

- Silver [cytosol] + H+ [extracellular space] → Silver [extracellular space] + H+ [cytosol]. Silver transport out via proton antiport, encoded by cusC [LF82_0387] and cusF [LF82_0388] and cusB [LF82_0386] and cusA [LF82_0385]. MetaNetX MNXR95620.
- Calcium [cytosol] + H+ [periplasm] → Calcium [periplasm] + H+ [cytosol]. Calcium (Ca+2) transport out via proton antiport (periplasm), encoded by chaA [LF82_0287]. MetaNetX MNXR96437.
- Calcium [cytosol] + Sodium [periplasm] ⇌ Calcium [periplasm] + Sodium [cytosol]. Calcium / sodium antiporter (1:1), encoded by yrbG [LF82_3690]. Rhea 29258, 29256; MetaNetX MNXR96460.
- 2 Chloride [periplasm] + H+ [cytosol] → 2 Chloride [cytosol] + H+ [periplasm]. Chloride transport out via proton antiport (2:1) (periplasm), encoded by clcA [LF82_0314] or clcB [LF82_0315]. Rhea 29569, 29567; MetaNetX MNXR96796.
- ATP [cytosol] + Cu+ [cytosol] + H2O [cytosol] → ADP [cytosol] + Cu+ [periplasm] + H+ [cytosol] + Phosphate [cytosol]. Copper (Cu +1) ABC transporter (periplasm) (EC 3.6.3.54), encoded by copA [LF82_0341]. Rhea 25795, 25794; MetaNetX MNXR96949.
- 4 Cu+ + 4 H+ + O2 → 4 Copper + 2 H2O in the periplasm. Cuprous Oxidase (Cu+1) (EC 1.16.3), encoded by cueO [LF82_0383]. Rhea 30086, 30085; MetaNetX MNXR96948.
- Copper [periplasm] → Copper [cytosol]. Copper transport in via permease (no H+), encoded by zupT [LF82_3731]. Rhea 28705, 28706; MetaNetX MNXR96951.
- ATP [cytosol] + Copper [cytosol] + H2O [cytosol] → ADP [cytosol] + Copper [periplasm] + H+ [cytosol] + Phosphate [cytosol]. Copper (Cu+2) ABC transporter (periplasm) (EC 3.6.3.4), encoded by zntA [LF82_3723]. Rhea 10376, 10377; MetaNetX MNXR96950.
- 2 Coprogen + FADH2 → 2 Coprogen unloaded (no Fe(III)) + FAD + 2 Fe2+ + 2 H+ in the cytosol. Coprogen(Fe(III)) reductase, no gene assigned. MetaNetX MNXR96868.
- Coprogen unloaded (no Fe(III)) [cytosol] + H+ [periplasm] → Coprogen unloaded (no Fe(III)) [periplasm] + H+ [cytosol]. Coprogen unloaded secretion, no gene assigned. MetaNetX MNXR96872.
- Coprogen unloaded (no Fe(III)) [periplasm] + H+ [periplasm] → Coprogen unloaded (no Fe(III)) [extracellular space] + H+ [cytosol]. Coprogen unloaded secretion (extracellular), no gene assigned. MetaNetX MNXR96871.
- Coprogen unloaded (no Fe(III)) + Iron (Fe3+) → Coprogen in the extracellular space. Coprogen Fe-loading reaction (spontaneaous), spontaneous (no gene). MetaNetX MNXR96874.
- Fe2+ [cytosol] + H+ [periplasm] → Fe2+ [periplasm] + H+ [cytosol]. Iron (Fe+2) transport out via proton antiport (periplasm), encoded by fieF [LF82_0657]. Rhea 29441, 29439; MetaNetX MNXR99506.
- ATP [cytosol] + Fe2+ [periplasm] + H2O [cytosol] → ADP [cytosol] + Fe2+ [cytosol] + H+ [cytosol] + Phosphate [cytosol]. Iron (II) transport via ABC system (periplasm), encoded by feoB [LF82_0638]. MetaNetX MNXR99504.
- Fe2+ [periplasm] + H+ [periplasm] → Fe2+ [cytosol] + H+ [cytosol]. Iron (II) transport in via proton symport (periplasm), encoded by mntH [LF82_1363]. Rhea 29579, 29582; MetaNetX MNXR99501.
- Fe2+ [periplasm] → Fe2+ [cytosol]. Iron (+2) transport in via permease (no H+), encoded by zupT [LF82_3731]. Rhea 28488, 28487; MetaNetX MNXR99505.
- 4 Fe2+ + 4 H+ + O2 → 4 Iron (Fe3+) + 2 H2O in the periplasm. Ferroxidase (EC 1.16.3.1), encoded by cueO [LF82_0383]. Rhea 11437, 11149; KEGG R00078; MetaNetX MNXR99561.
- ATP [cytosol] + Iron (Fe3+) [periplasm] + H2O [cytosol] → ADP [cytosol] + Iron (Fe3+) [cytosol] + H+ [cytosol] + Phosphate [cytosol]. Iron (III) transport via ABC system (periplasm to cytoplasm) (EC 3.6.3.30), no gene assigned. Rhea 12335, 12332; MetaNetX MNXR99525.
- 2 Coprogen + Reduced FMN → 2 Coprogen unloaded (no Fe(III)) + 2 Fe2+ + FMN + 2 H+ in the cytosol. Coprogen(Fe(III)) reductase, no gene assigned. MetaNetX MNXR96869.
- 2 Coprogen + Reduced riboflavin → 2 Coprogen unloaded (no Fe(III)) + 2 Fe2+ + 2 H+ + Riboflavin in the cytosol. Coprogen(Fe(III)) reductase, no gene assigned. MetaNetX MNXR96870.
- Hydrogen cyanide + Thiosulfate → H+ + Sulfite + Thiocyanate in the periplasm. Cyanide sulfurtransferase (periplasmic) (EC 2.8.1.1), encoded by pspE [LF82_1752]. Rhea 16883, 16884; KEGG R01931; MetaNetX MNXR138187.
- Reduced FMN + Isethionic acid + O2 → FMN + Glycolaldehyde + H2O + H+ + Sulfite in the cytosol. FMNH2-dependent monooxygenase (EC 1.14.14.5), encoded by ssuD [LF82_2191]. Rhea 29718, 29715; MetaNetX MNXR99485.
- Reduced FMN + Methanesulfonate + O2 → Formaldehyde + FMN + H2O + H+ + Sulfite in the cytosol. FMNH2-dependent monooxygenase (methanesulfonate) (EC 1.14.14.34, 1.14.14.5), encoded by ssuD [LF82_2191]. Rhea 29307, 29309; KEGG R10206; MetaNetX MNXR99487.
- Ethanesulfonate + Reduced FMN + O2 → Acetaldehyde + FMN + H2O + H+ + Sulfite in the cytosol. FMNH2-dependent monooxygenase (ethanesulfonate), encoded by ssuD [LF82_2191]. Rhea 29730, 29727; MetaNetX MNXR99489.
- Butanesulfonate + Reduced FMN + O2 → Butanal + FMN + H2O + H+ + Sulfite in the cytosol. FMNH2-dependent monooxygenase (butanesulfonate) (EC 1.14.14.5), encoded by ssuD [LF82_2191]. MetaNetX MNXR99491.
- Reduced FMN + O2 + Sulfoacetate → FMN + Glyoxylate + H2O + H+ + Sulfite in the cytosol. FMNH2-dependent monooxygenase (sulfoacetate), encoded by ssuD [LF82_2191]. Rhea 29312, 29311; MetaNetX MNXR99495.
- ATP [cytosol] + Ferric 2,3-dihydroxybenzoylserine [periplasm] + H2O [cytosol] → ADP [cytosol] + Ferric 2,3-dihydroxybenzoylserine [cytosol] + H+ [cytosol] + Phosphate [cytosol]. Ferric 2,3-dihydroxybenzoylserine transport via ABC system (periplasm), encoded by fepB [LF82_0641] and fepC [LF82_0642] and fepD [LF82_0643] and fepG [LF82_0645]. MetaNetX MNXR99511.
- Ferric 2,3-dihydroxybenzoylserine → 2,3-dihydroxybenzoylserine + Iron (Fe3+) in the cytosol. Release of Fe(III) from ferric 2,3-dihydroxybenzoylserine, no gene assigned. MetaNetX MNXR99510.
- 2 Aerobactin + FADH2 → 2 Aerobactin minus Fe3 + FAD + 2 Fe2+ + 2 H+ in the cytosol. Aerobactin reductase, no gene assigned. MetaNetX MNXR95924.
- Aerobactin minus Fe3 [cytosol] + H+ [periplasm] → Aerobactin minus Fe3 [periplasm] + H+ [cytosol]. Aerobactin secretion (to periplasm), no gene assigned. MetaNetX MNXR95931.
- ATP [cytosol] + Fe(III)hydroxamate [periplasm] + H2O [cytosol] → ADP [cytosol] + Fe(III)hydroxamate [cytosol] + H+ [cytosol] + Phosphate [cytosol]. Ferric-dicitrate transport via ABC system (periplasm), encoded by fhuB [LF82_0651] and fhuC [LF82_0652] and fhuD [LF82_0653]. MetaNetX MNXR99519.
- FADH2 + 2 Fe(III)hydroxamate → FAD + 2 Fe2+ + 2 Fe(III)hydoxamate, unloaded + 2 H+ in the cytosol. Fe(III)hydroxamate reductase, no gene assigned. MetaNetX MNXR99514.
- Fe(III)hydoxamate, unloaded [cytosol] + H+ [periplasm] → Fe(III)hydoxamate, unloaded [periplasm] + H+ [cytosol]. Fe(III)hydroxamate unloaded secretion, no gene assigned. MetaNetX MNXR99517.
- Fe(III)hydoxamate, unloaded [periplasm] + H+ [periplasm] → Fe(III)hydoxamate, unloaded [extracellular space] + H+ [cytosol]. Fe(III)hydroxamate unloaded secretion (extracellular), no gene assigned. MetaNetX MNXR99518.
- Iron (Fe3+) + Fe(III)hydoxamate, unloaded → Fe(III)hydroxamate in the extracellular space. Fe(III) hydroxamate Fe-loading reaction (spontaneaous), spontaneous (no gene). MetaNetX MNXR99520.
- 2 Fe(III)hydroxamate + Reduced FMN → 2 Fe2+ + 2 Fe(III)hydoxamate, unloaded + FMN + 2 H+ in the cytosol. Fe(III)hydroxamate reductase, no gene assigned. MetaNetX MNXR99515.
- 2 Fe(III)hydroxamate + Reduced riboflavin → 2 Fe2+ + 2 Fe(III)hydoxamate, unloaded + 2 H+ + Riboflavin in the cytosol. Fe(III)hydroxamate reductase, no gene assigned. MetaNetX MNXR99516.
- 2 Aerobactin + Reduced FMN → 2 Aerobactin minus Fe3 + 2 Fe2+ + FMN + 2 H+ in the cytosol. Aerobactin reductase, no gene assigned. MetaNetX MNXR95925.
- 2 Aerobactin + Reduced riboflavin → 2 Aerobactin minus Fe3 + 2 Fe2+ + 2 H+ + Riboflavin in the cytosol. Aerobactin reductase, no gene assigned. MetaNetX MNXR95926.
- ATP [cytosol] + Ferrichrome [periplasm] + H2O [cytosol] → ADP [cytosol] + Ferrichrome [cytosol] + H+ [cytosol] + Phosphate [cytosol]. Ferrichrome transport via ABC system (periplasm) (EC 3.6.3.34), encoded by fhuB [LF82_0651] and fhuC [LF82_0652] and fhuD [LF82_0653]. MetaNetX MNXR99535.
- FADH2 + 2 Ferrichrome → FAD + 2 Fe2+ + 2 Ferrichrome minus Fe(III) + 2 H+ in the cytosol. Ferrichrome reductase, no gene assigned. MetaNetX MNXR99530.
- Ferrichrome minus Fe(III) [cytosol] + H+ [periplasm] → Ferrichrome minus Fe(III) [periplasm] + H+ [cytosol]. Ferrichrome (minus Fe) secretion (to periplasm), no gene assigned. MetaNetX MNXR99534.
- Ferrichrome minus Fe(III) [periplasm] + H+ [periplasm] → Ferrichrome minus Fe(III) [extracellular space] + H+ [cytosol]. Ferrichrome (minus Fe) secretion (to extracellular), no gene assigned. MetaNetX MNXR99533.
- Iron (Fe3+) + Ferrichrome minus Fe(III) → Ferrichrome in the extracellular space. Ferrichrome Fe(III)-loading reaction (spontaneous), spontaneous (no gene). MetaNetX MNXR99536.
- 2 Ferrichrome + Reduced FMN → 2 Fe2+ + 2 Ferrichrome minus Fe(III) + FMN + 2 H+ in the cytosol. Ferrichrome reductase, no gene assigned. MetaNetX MNXR99531.
- 2 Ferrichrome + Reduced riboflavin → 2 Fe2+ + 2 Ferrichrome minus Fe(III) + 2 H+ + Riboflavin in the cytosol. Ferrichrome reductase, no gene assigned. MetaNetX MNXR99532.
- ATP [cytosol] + Fe-enterobactin [periplasm] + H2O [cytosol] → ADP [cytosol] + Fe-enterobactin [cytosol] + H+ [cytosol] + Phosphate [cytosol]. Fe-enterobactin transport via ABC system (periplasm) (EC 3.6.3.34), encoded by fepB [LF82_0641] and fepC [LF82_0642] and fepD [LF82_0643] and fepG [LF82_0645]. MetaNetX MNXR99546.
- Fe-enterobactin + 3 H2O → 3 2,3-dihydroxybenzoylserine + Iron (Fe3+) + 3 H+ in the cytosol. Enterochelin Esterase (Fe containing), encoded by fes [LF82_0646]. Rhea 30114, 30111; MetaNetX MNXR97935.
- FADH2 + 2 Fe-enterobactin → 2 Enterochelin + FAD + 2 Fe2+ + 2 H+ in the cytosol. Fe-enterobactin reduction (Fe(III)-unloading), no gene assigned. MetaNetX MNXR99543.
- Enterochelin + 3 H2O → 3 2,3-dihydroxybenzoylserine + 3 H+ in the cytosol. Enterochelin Esterase (EC 3.1.1), encoded by fes [LF82_0646]. Rhea 28021, 28019; MetaNetX MNXR97934.
- Enterochelin + H2O → 2-3-dihydroxybenzoylserine trimer in the cytosol. Enterobactin hydrolase, encoded by fes [LF82_0646]. MetaNetX MNXR97938.
- 2 Fe-enterobactin + Reduced FMN → 2 Enterochelin + 2 Fe2+ + FMN + 2 H+ in the cytosol. Fe-enterobactin reduction (Fe(III)-unloading), no gene assigned. MetaNetX MNXR99544.
- 2 Fe-enterobactin + Reduced riboflavin → 2 Enterochelin + 2 Fe2+ + 2 H+ + Riboflavin in the cytosol. Fe-enterobactin reduction (Fe(III)-unloading), no gene assigned. MetaNetX MNXR99545.
- Aerobactin minus Fe3 + Iron (Fe3+) → Aerobactin in the extracellular space. Aerobactin Fe-loading reaction (spontaneous), spontaneous (no gene). MetaNetX MNXR95928.
- Enterochelin [periplasm] + H+ [periplasm] → Enterochelin [extracellular space] + H+ [cytosol]. Enterochelin transport (secretion periplasm), encoded by tolC [LF82_2278]. MetaNetX MNXR99548.
- Enterochelin + Iron (Fe3+) → Fe-enterobactin in the extracellular space. Enterobactin Fe(III) binding (spontaneous), spontaneous (no gene). MetaNetX MNXR99547.
- ATP [cytosol] + Generic ferrioxamine-Fe-III [periplasm] + H2O [cytosol] → ADP [cytosol] + Generic ferrioxamine-Fe-III [cytosol] + H+ [cytosol] + Phosphate [cytosol]. Ferroxamine transport via ABC system (periplasm), encoded by fhuB [LF82_0651] and fhuC [LF82_0652] and fhuD [LF82_0653]. MetaNetX MNXR143100.
- FADH2 + 2 Generic ferrioxamine-Fe-III → FAD + 2 Fe2+ + 2 Ferroxamine minus Fe(3) + 2 H+ in the cytosol. Ferroxamine reductase, encoded by fhuF [LF82_0655]. MetaNetX MNXR143097.
- Ferroxamine minus Fe(3) [cytosol] + H+ [periplasm] → Ferroxamine minus Fe(3) [periplasm] + H+ [cytosol]. Ferroxamine (minus Fe3) secretion (to periplasm), no gene assigned. MetaNetX MNXR99555.
- Ferroxamine minus Fe(3) [periplasm] + H+ [periplasm] → Ferroxamine minus Fe(3) [extracellular space] + H+ [cytosol]. Ferroxamine (minus Fe3) secretion (to extracellular), no gene assigned. MetaNetX MNXR99554.
- Iron (Fe3+) + Ferroxamine minus Fe(3) → Generic ferrioxamine-Fe-III in the extracellular space. Ferroxamine Fe3-loading reaction (spontaneous), spontaneous (no gene). MetaNetX MNXR143101.
- 2 Generic ferrioxamine-Fe-III + Reduced FMN → 2 Fe2+ + 2 Ferroxamine minus Fe(3) + FMN + 2 H+ in the cytosol. Ferroxamine reductase, encoded by fhuF [LF82_0655]. MetaNetX MNXR143098.
- 2 Generic ferrioxamine-Fe-III + Reduced riboflavin → 2 Fe2+ + 2 Ferroxamine minus Fe(3) + 2 H+ + Riboflavin in the cytosol. Ferroxamine reductase, encoded by fhuF [LF82_0655]. MetaNetX MNXR143099.
- Hydrogen sulfide + 2 O2 → 2 H+ + Sulfate in the cytosol. Hydrogen sulfide oxidation, no gene assigned. MetaNetX MNXR100493.
- ATP [cytosol] + H2O [cytosol] + Mercury charged 2 [cytosol] → ADP [cytosol] + H+ [cytosol] + Mercury charged 2 [periplasm] + Phosphate [cytosol]. Mercury (Hg+2) ABC transporter (periplasm), encoded by zntA [LF82_3723]. MetaNetX MNXR100623.
- H+ [periplasm] + Mercury charged 2 [cytosol] → H+ [cytosol] + Mercury charged 2 [periplasm]. Mercury (Hg+2) transport out via proton antiport (periplasm), encoded by fieF [LF82_0657]. MetaNetX MNXR100624.
- 2 H+ [cytosol] + Magnesium [periplasm] ⇌ 2 H+ [periplasm] + Magnesium [cytosol]. Magnesium (Mg+2) transport in/out via proton antiport (periplasm), no gene assigned. MetaNetX MNXR101508.
- Magnesium [periplasm] → Magnesium [cytosol]. Magnesium (+2) transport in via diffusion, encoded by corA [LF82_0342]. Rhea 29827, 29828; MetaNetX MNXR101507.
- ATP [cytosol] + H2O [cytosol] + Magnesium [periplasm] → ADP [cytosol] + H+ [cytosol] + Magnesium [cytosol] + Phosphate [cytosol]. Magnesium (Mg+2) ABC transporter (ubtake, periplasm) (EC 3.6.3.2), encoded by mgtA [LF82_1343]. Rhea 10261, 10262; MetaNetX MNXR101505.
- ATP [cytosol] + H2O [cytosol] + Molybdate [periplasm] → ADP [cytosol] + H+ [cytosol] + Molybdate [cytosol] + Phosphate [cytosol]. Molybdate transport via ABC system (periplasm) (EC 3.6.3.29), encoded by (modA [LF82_1372] and modB [LF82_1373] and modC [LF82_1374]) or (cysA [LF82_0409] and cysU [LF82_0425] and cysW [LF82_0426] and sbp [LF82_2093]) or (cysA [LF82_0409] and cysP [LF82_0421] and cysU [LF82_0425] and cysW [LF82_0426]). Rhea 22020, 22023; MetaNetX MNXR101689.
- 3 H+ [periplasm] + 2 Sodium [cytosol] → 3 H+ [cytosol] + 2 Sodium [periplasm]. Sodium proton antiporter (H:NA is 1.5) (periplasm), encoded by nhaB [LF82_1485]. Rhea 29249, 29250; MetaNetX MNXR101914.
- 2 H+ [periplasm] + Sodium [cytosol] → 2 H+ [cytosol] + Sodium [periplasm]. Sodium proton antiporter (H:NA is 2) (periplasm), encoded by nhaA [LF82_1484]. Rhea 29252, 29251; MetaNetX MNXR101915.
- H+ [periplasm] + Sodium [cytosol] → H+ [cytosol] + Sodium [periplasm]. Sodium transport out via proton antiport (cytoplasm to periplasm), encoded by cmr [LF82_0326] or chaA [LF82_0287]. Rhea 29422, 29420; MetaNetX MNXR101803.
- Ammonium [periplasm] ⇌ Ammonium [cytosol]. Ammonia reversible transport (periplasm), encoded by amtB [LF82_0090] (can also be spontaneous). Rhea 28749, 28748; MetaNetX MNXR101950.
- Nitrous oxide [periplasm] ⇌ Nitrous oxide [cytosol]. Nitrious oxide transport (diffusion), spontaneous (no gene). MetaNetX MNXR101797.
- Nitric oxide [periplasm] ⇌ Nitric oxide [cytosol]. NO transport (diffusion), spontaneous (no gene). MetaNetX MNXR101998.
- O2 [periplasm] ⇌ O2 [cytosol]. O2 transport via diffusion (periplasm), spontaneous (no gene). MetaNetX MNXR102090.
- H+ [periplasm] + Phosphate [periplasm] ⇌ H+ [cytosol] + Phosphate [cytosol]. Phosphate reversible transport via symport (periplasm), encoded by pitB [LF82_1668]. Rhea 29939, 29941; MetaNetX MNXR102872.
- ATP [cytosol] + H2O [cytosol] + Phosphate [periplasm] → ADP [cytosol] + H+ [cytosol] + 2 Phosphate [cytosol]. Phosphate transport via ABC system (uptake, periplasm) (EC 3.6.3.27), encoded by pstA [LF82_1759] and pstB [LF82_1760] and pstC [LF82_1761] and pstS [LF82_1762]. Rhea 24441, 24442; MetaNetX MNXR102870.
- Sulfur dioxide [periplasm] ⇌ Sulfur dioxide [cytosol]. SO2 transport via diffusion (periplasm), spontaneous (no gene). MetaNetX MNXR104456.
- H+ [periplasm] + Sulfate [periplasm] → H+ [cytosol] + Sulfate [cytosol]. Sulfate transport in via proton symport (periplasm to cytoplasm), encoded by ychM [LF82_2744]. Rhea 28575, 28574; MetaNetX MNXR104466.
- 2 H+ [periplasm] + Selenate [periplasm] → 2 H+ [cytosol] + Selenate [cytosol]. Selenate transport via proton symport (periplasm), encoded by cysA [LF82_0409] and cysP [LF82_0421] and cysU [LF82_0425] and cysW [LF82_0426]. MetaNetX MNXR104328.
- ATP [cytosol] + H2O [cytosol] + Sulfate [periplasm] → ADP [cytosol] + H+ [cytosol] + Phosphate [cytosol] + Sulfate [cytosol]. Sulfate transport via ABC system (periplasm) (EC 3.6.3.25), encoded by (cysA [LF82_0409] and cysP [LF82_0421] and cysU [LF82_0425] and cysW [LF82_0426]) or (modA [LF82_1372] and modB [LF82_1373] and modC [LF82_1374]) or (cysA [LF82_0409] and cysU [LF82_0425] and cysW [LF82_0426] and sbp [LF82_2093]). Rhea 10192, 10193; MetaNetX MNXR104655.
- H+ [periplasm] + Selenite [periplasm] → H+ [cytosol] + Selenite [cytosol]. Selenite transport via proton symport (periplasm), encoded by cysA [LF82_0409] and cysP [LF82_0421] and cysU [LF82_0425] and cysW [LF82_0426]. MetaNetX MNXR104445.
- 4 Reduced glutathione + 2 H+ + Selenite → Selenodiglutathione + Oxidized glutathione + 3 H2O in the cytosol. Selenate glutathione reductase, no gene assigned. Rhea 34906, 34903; KEGG R09367; MetaNetX MNXR104318.
- Selenodiglutathione + H+ + NADPH → Glutathiolselenolate + Reduced glutathione + NADP+ in the cytosol. Selenate glutathione reductase II, no gene assigned. MetaNetX MNXR104319.
- Glutathiolselenolate + NADPH → Reduced glutathione + NADP+ + Selenide in the cytosol. Selenate glutathione reductase III, no gene assigned. MetaNetX MNXR104320.
- Arsenate + 2 Reduced glutathione → Arsenite + Oxidized glutathione + H2O in the cytosol. Arsenate reductase (EC 1.20.4.1), encoded by arsC [LF82_0152] and grxB [LF82_0927]. MetaNetX MNXR96113.
- ATP [cytosol] + H2O [cytosol] + Thiosulfate [periplasm] → ADP [cytosol] + H+ [cytosol] + Phosphate [cytosol] + Thiosulfate [cytosol]. Thiosulfate transport via ABC system (periplasm) (EC 3.6.3.25), encoded by (cysA [LF82_0409] and cysP [LF82_0421] and cysU [LF82_0425] and cysW [LF82_0426]) or (cysA [LF82_0409] and cysU [LF82_0425] and cysW [LF82_0426] and sbp [LF82_2093]). Rhea 29872, 29873; MetaNetX MNXR104964.
- ATP [cytosol] + H2O [cytosol] + Tungstate [periplasm] → ADP [cytosol] + H+ [cytosol] + Phosphate [cytosol] + Tungstate [cytosol]. Tungstate transport via ABC system (periplasm) (EC 3.6.3.55), encoded by modA [LF82_1372] and modB [LF82_1373] and modC [LF82_1374]. Rhea 35030, 35028; MetaNetX MNXR104978.
- Iron (Fe3+) + Salmochelin-S4 → Salmochelin-S4-Fe-III in the extracellular space. Salmochelin S4 Fe III binding spontaneous, spontaneous (no gene). MetaNetX MNXR104257.
- ATP [cytosol] + H2O [cytosol] + Salmochelin-S4-Fe-III [periplasm] → ADP [cytosol] + H+ [cytosol] + Phosphate [cytosol] + Salmochelin-S4-Fe-III [cytosol]. Salmochelin S4 Fe III transport via ABC system periplasm, encoded by fepB [LF82_0641] and fepC [LF82_0642] and fepD [LF82_0643] and fepG [LF82_0645]. MetaNetX MNXR104256.
- Iron (Fe3+) + Salmochelin-S2 → Salmochelin-S2-Fe-III in the extracellular space. Salmochelin s2 Fe III sequestration, spontaneous (no gene). MetaNetX MNXR104248.
- ATP [cytosol] + H2O [cytosol] + Salmochelin-S2-Fe-III [periplasm] → ADP [cytosol] + H+ [cytosol] + Phosphate [cytosol] + Salmochelin-S2-Fe-III [cytosol]. Salmochelin s2 Fe III transport via ABC system periplasm, encoded by fepB [LF82_0641] and fepC [LF82_0642] and fepD [LF82_0643] and fepG [LF82_0645]. MetaNetX MNXR104247.
- ATP [cytosol] + Cadmium [cytosol] + H2O [cytosol] → ADP [cytosol] + Cadmium [periplasm] + H+ [cytosol] + Phosphate [cytosol]. Cadmium (Cd+2) ABC transporter (periplasm) (EC 3.6.3.46, 3.6.3.3), encoded by zntA [LF82_3723]. Rhea 12134, 12135; MetaNetX MNXR96495.
- Cadmium [periplasm] → Cadmium [cytosol]. Cadmium (+2) transport in via permease (no H+), encoded by zupT [LF82_3731]. Rhea 28709, 28708; MetaNetX MNXR96499.
- Cadmium [cytosol] + H+ [periplasm] → Cadmium [periplasm] + H+ [cytosol]. Cadmium (Cd+2) transport out via proton antiport (periplasm), encoded by fieF [LF82_0657] or zitB [LF82_3722]. Rhea 28740, 28741; MetaNetX MNXR96497.
- ATP [cytosol] + Co2+ [cytosol] + H2O [cytosol] → ADP [cytosol] + Co2+ [periplasm] + H+ [cytosol] + Phosphate [cytosol]. Cobalt (Co+2) ABC transporter (periplasm), encoded by zntA [LF82_3723]. Rhea 32782, 32779; MetaNetX MNXR96819.
- Co2+ [periplasm] → Co2+ [cytosol]. Cobalt transport in via permease (no H+), encoded by zupT [LF82_3731] or corA [LF82_0342]. Rhea 28579, 28580; MetaNetX MNXR96821.
- Co2+ [cytosol] + H+ [periplasm] → Co2+ [periplasm] + H+ [cytosol]. Cobalt (Co+2) transport out via proton antiport (periplasm), encoded by zitB [LF82_3722] or fieF [LF82_0657]. MetaNetX MNXR96820.
- ATP [cytosol] + H2O [cytosol] + Potassium [periplasm] → ADP [cytosol] + H+ [cytosol] + Potassium [cytosol] + Phosphate [cytosol]. Potassium ABC transporter (periplasm) (EC 3.6.3.10, 3.6.3.12), encoded by kdpA [LF82_1145] and kdpB [LF82_1146] and kdpC [LF82_1147]. Rhea 16777, 16778; MetaNetX MNXR100657.
- H+ [periplasm] + Potassium [cytosol] → H+ [cytosol] + Potassium [periplasm]. Potassium transport out via proton antiport (periplasm), encoded by chaA [LF82_0287] or cmr [LF82_0326] or kefB [LF82_1157] or kefC [LF82_1158]. Rhea 29470, 29467; MetaNetX MNXR100939.
- H+ [periplasm] + Potassium [periplasm] → H+ [cytosol] + Potassium [cytosol]. Potassium transport in via proton symport (periplasm), encoded by (sapD [LF82_2086] and trkA [LF82_2302] and trkH [LF82_2303]) or kch [LF82_1141] or kup [LF82_1164]. Rhea 28490, 28493; MetaNetX MNXR100951.
- H+ [periplasm] + Manganese [cytosol] → H+ [cytosol] + Manganese [periplasm]. Manganese (Mn+2) transport out via proton antiport (periplasm), encoded by fieF [LF82_0657] or zitB [LF82_3722]. MetaNetX MNXR101669.
- Manganese [periplasm] → Manganese [cytosol]. Manganese transport in via permease (no H+), encoded by zupT [LF82_3731]. Rhea 28702, 28699; MetaNetX MNXR101670.
- ATP [cytosol] + H2O [cytosol] + Nickel [cytosol] → ADP [cytosol] + H+ [cytosol] + Nickel [periplasm] + Phosphate [cytosol]. Nickle (Ni+2) ABC transporter (periplasm) (EC 3.6.3.24), encoded by zntA [LF82_3723]. Rhea 15560, 15559; MetaNetX MNXR101955.
- Nickel [periplasm] → Nickel [cytosol]. Nickel (+2) transport in via permease (no H+), encoded by corA [LF82_0342]. Rhea 29833, 29831; MetaNetX MNXR101958.
- H+ [periplasm] + Nickel [cytosol] → H+ [cytosol] + Nickel [periplasm]. Nickle (Ni+2) transport out via proton antiport (periplasm), encoded by fieF [LF82_0657] or zitB [LF82_3722]. MetaNetX MNXR101956.
- ATP [cytosol] + H2O [cytosol] + Nickel [periplasm] → ADP [cytosol] + H+ [cytosol] + Nickel [cytosol] + Phosphate [cytosol]. Nickel transport via ABC system (uptake, periplasm) (EC 3.6.3.24), encoded by (nikA [LF82_1488] and nikB [LF82_1489] and nikC [LF82_1490] and nikD [LF82_1491] and nikE [LF82_1492]) or mgtA [LF82_1343]. Rhea 15557, 15558; MetaNetX MNXR101959.
- Nitrite [cytosol] + Nitrate [periplasm] → Nitrite [periplasm] + Nitrate [cytosol]. Nitrate transport in via nitrite antiport (periplasm), encoded by narK [LF82_1463]. Rhea 28746, 28743; MetaNetX MNXR101995.
- H+ [periplasm] + Nitrite [periplasm] ⇌ H+ [cytosol] + Nitrite [cytosol]. Nitrite transport in via proton symport, reversible (periplasm), encoded by nirC [LF82_1496] or narK [LF82_1463]. MetaNetX MNXR101984.
- ATP [cytosol] + H2O [cytosol] + Zinc [cytosol] → ADP [cytosol] + H+ [cytosol] + Phosphate [cytosol] + Zinc [periplasm]. Zinc (Zn+2) ABC transporter, efflux (periplasm) (EC 3.6.3.5), encoded by zntA [LF82_3723]. Rhea 20622, 20624; MetaNetX MNXR105277.
- Zinc [periplasm] → Zinc [cytosol]. Zinc transport in via permease (no H+), encoded by zupT [LF82_3731]. Rhea 29353, 29351; MetaNetX MNXR105280.
- H+ [periplasm] + Zinc [cytosol] → H+ [cytosol] + Zinc [periplasm]. Zinc (Zn+2) transport out via proton antiport (periplasm), encoded by fieF [LF82_0657] or zitB [LF82_3722]. Rhea 28842, 28840; MetaNetX MNXR105278.
- ATP [cytosol] + H2O [cytosol] + Zinc [periplasm] → ADP [cytosol] + H+ [cytosol] + Phosphate [cytosol] + Zinc [cytosol]. Zinc (Zn+2) transport via ABC system (periplasm) (EC 3.6.3.5), encoded by znuA [LF82_3725] and znuB [LF82_3726] and znuC [LF82_3727]. Rhea 29796, 29798; MetaNetX MNXR105281.

Genes: cusC, cusF, cusB, cusA, chaA, yrbG, arsC, grxB, zntA, fieF, zitB, zupT, clcA, clcB, cueO, copA, corA, pspE, fes, ssuD, feoB, mntH, fepB, fepC, fepD, fepG, fhuB, fhuC, fhuD, tolC, fhuF, kdpA, kdpB, kdpC, sapD, trkA, trkH, kch, kup, cmr, kefB, kefC, mgtA, modA, modB, modC, cysA, cysU, cysW, sbp, cysP, nhaB, nhaA, amtB, nikA, nikB, nikC, nikD, nikE, narK, nirC, pitB, pstA, pstB, pstC, pstS, ychM, znuA, znuB, znuC